Category: Cytosol;Primary cilium tip
Organism: Homo sapiens
Source: HPA subcellular, additional location

Members (3):
JAZF1, NR1H4, VHL